EC 3.2.1.55: non-reducing end alpha-L-arabinofuranosidase (BRENDA) (part 2 of 17)
Reaction: hydrolysis of terminal non-reducing alpha-L-arabinofuranoside residues in alpha-L-arabinosides

Protein in Aspergillus niger: studied in [Lerouge 1993, Van der Veen 1991, Kaji 1970, Kaji 1971, Uesaka 1978, Waibel 1980, Kaji 1981, Komae 1982, Greve 1984, Kaji 1984, Whitaker 1984, Lee 1987, Tagawa 1988, Hatanaka 1991, Hespell 1992, Tajana 1992, Bezalel 1993, Kaneko 1993, Manin 1994, Schyns 1994, Fernandez-Espinar 1994, Kaneko 1994, Gilead 1995, Kimura 1995, Schwarz 1995]; studied in [Luonteri 1995, Le Clinche 1997, Luonteri 1999, Debeche 2000, De Ioannes 2000, Christakopoulos 2000, Yanai 2000, Tsujibo 2002]; 3M43 [Scott 1997]; abfA (P42254) [Matsuo 2000, Lee 2001, Lynch 2016]; D6QST5 [Alias 2011]
Natural substrates and products in Aspergillus niger: beet arabinan + H2O -> L-arabinose + ? (prepared from sugar beet chips) [Van der Veen 1991]; beet arabinan + H2O => L-arabinose + ? (extracted from beet pulp) [Kaji 1970, Uesaka 1978, Fernandez-Espinar 1994]; beet arabinan + H2O => L-arabinose + ? [Kaji 1971, Kaji 1984, Whitaker 1984, Lee 1987, Hatanaka 1991, Manin 1994, Luonteri 1995, De Ioannes 2000, Christakopoulos 2000, Yanai 2000, Lee 2001]; sugar beet pectin + H2O => L-arabinose + ? [Uesaka 1978, Scott 1997]; beet arabinan + H2O => L-arabinose + ? (prepared from sugar beet chips) [Waibel 1980]; beet arabinan + H2O -> L-arabinose + ? [Kaji 1981, Komae 1982, Hespell 1992, Gilead 1995, Luonteri 1999]; gum arabic + H2O -> L-arabinose + ? [Whitaker 1984, Tagawa 1988, Fernandez-Espinar 1994]; wheat L-arabino-D-xylan + H2O -> L-arabinose + ? [Whitaker 1984, Luonteri 1995, Scott 1997, Luonteri 1999, Debeche 2000]; oat spelt xylan + H2O -> L-arabinose + ? [Hespell 1992, Tajana 1992, Gilead 1995, Kimura 1995, Schwarz 1995, Luonteri 1995, Scott 1997, Debeche 2000, De Ioannes 2000, Tsujibo 2002]; citrus galactan + H2O -> ? [Luonteri 1995]; grape monoterpenyl arabinofuranosylglucoside + H2O -> ? [Luonteri 1995, Yanai 2000]
Substrates and products in Aspergillus niger: 1,5-alpha-L-arabinotriose + H2O -> L-arabinose + arabinobiose [Lerouge 1993]; alpha-(1->5)-L-arabinofuranotriose + H2O -> L-arabinose [Lerouge 1993]; L-arabinan + H2O => (1,5-alpha-L-arabinose)25 + ? [Lerouge 1993, Whitaker 1984, Lee 1987, Kaneko 1994]; no release of arabinose from linear arabinan [Lerouge 1993]; p-nitrophenyl-alpha-L-arabinofuranoside + H2O -> p-nitrophenol + L-arabinose [Lerouge 1993, Van der Veen 1991, Kaji 1981, Komae 1982, Greve 1984, Whitaker 1984, Lee 1987, Tagawa 1988, Hespell 1992, Tajana 1992, Bezalel 1993, Kaneko 1993, Manin 1994, Schyns 1994, Fernandez-Espinar 1994, Kimura 1995, Schwarz 1995, Luonteri 1995, Luonteri 1999, Debeche 2000, De Ioannes 2000, Christakopoulos 2000, Yanai 2000, Matsuo 2000, Lee 2001]; p-nitrophenyl-alpha-L-arabinofuranoside + H2O -> p-nitrophenol + L-arabinose [Tsujibo 2002]; phenyl alpha-L-arabinofuranoside + H2O => L-arabinose + phenol [Van der Veen 1991, Kaji 1970, Kaji 1971, Uesaka 1978, Waibel 1980, Greve 1984, Whitaker 1984, Lee 1987, Tagawa 1988, Hespell 1992, Tajana 1992, Bezalel 1993, Kaneko 1993, Manin 1994, Schyns 1994, Fernandez-Espinar 1994, Kaneko 1994, Gilead 1995, Schwarz 1995, Luonteri 1995, Scott 1997, Le Clinche 1997, Luonteri 1999, Debeche 2000, De Ioannes 2000]; phenyl alpha-L-arabinofuranoside + H2O => L-arabinose + phenol [Christakopoulos 2000, Yanai 2000, Matsuo 2000, Lee 2001, Tsujibo 2002]; 1,5-L-arabinan + H2O => L-arabinose + ? [Kaji 1970, Kaji 1971, Uesaka 1978, Waibel 1980, Kaji 1981, Whitaker 1984, Hatanaka 1991, Tajana 1992, Luonteri 1995]; L-arabinoxylan + H2O => L-arabinose + ? [Kaji 1970, Uesaka 1978, Kaji 1981, Lee 1987, Tagawa 1988, Tajana 1992, Bezalel 1993, Manin 1994, Kimura 1995, Schwarz 1995, Scott 1997, Debeche 2000, De Ioannes 2000, Yanai 2000, Matsuo 2000, Lee 2001, Tsujibo 2002]; L-arabinan + H2O -> (1,5-alpha-L-arabinose)25 + ? [Kaji 1981, Komae 1982, Tagawa 1988, Hatanaka 1991, Kaneko 1993, Manin 1994, Gilead 1995, Kimura 1995, Luonteri 1995, Christakopoulos 2000, Yanai 2000, Matsuo 2000, Lee 2001]; L-arabinogalactan + H2O -> L-arabinose + ? [Kaji 1981, Lee 1987, Bezalel 1993, Manin 1994, Fernandez-Espinar 1994, Schwarz 1995, Scott 1997, Luonteri 1999, Christakopoulos 2000, Yanai 2000, Matsuo 2000, Lee 2001]; phenyl-alpha-L-arabinofuranoside + H2O -> L-arabinose + phenol [Kaji 1984, Tagawa 1988, Luonteri 1995]; 1,5-alpha-L-arabinotriose + 2 H2O -> 3 L-arabinose [Lee 1987, Yanai 2000]; O-beta-D-xylopyranosyl-(1-4-)-O-[alpha-L-arabinofuranosyl-(1-3)]-O-beta-D-xylopyranosyl-(1-4)-D-xylopyranose, O-beta-D-xylopyranosyl-(1-2)-O-alpha-L-arabinofuranosyl-(1-3)-O-beta-D-xylopyranosyl(1-4)-O-beta-D-xylopyranosyl-(1-4)-D-xylopyranose, gum arabic and arabinoxylan are no substrates [Kaneko 1993]
Substrates and products in Aspergillus niger: O-alpha-L-arabinofuranosyl-(1-3-)-O-beta-D-xylopyranosyl-(1-4)-D-xylopyranose + H2O -> L-arabinose + O-beta-D-xylopyranosyl-(1-4)-D-xylopyranose [Kaneko 1993, Kaneko 1994]; 1,5-alpha-L-arabinofuranohexaose + H2O -> L-arabinose + L-arabinopentaose [Yanai 2000, Lee 2001]; 4-nitrophenyl alpha-L-arabinofuranoside + H2O -> 4-nitrophenol + alpha-L-arabinofuranose [Alias 2011]
Metals and ions in Aspergillus niger: K+ (113.85% activity at 1% (v/v)) [Alias 2011]; Mn2+ (136.48% activity at 1 mM) [Alias 2011]; the enzyme activity is relatively unaffected by Ca2+, CO2+, Mg2+ and EDTA [Alias 2011]; Na+ (111.17% activity at 1 mM) [Alias 2011]
Activators (+) in Aspergillus niger: CdCl2 (1 mM, relative activity 103.1%) [Kaneko 1993]; EDTA (1 mM, relative activity 105.8%) [Kaneko 1993]; Monoiodoacetic acid (1 mM, relative activity 102.7%) [Kaneko 1993]; SDS (1 mM, relative activity 101.7%) [Kaneko 1993]; Triton X-100 (149.58% activity at 1 mM) [Alias 2011]
Inhibitors (-) in Aspergillus niger: Ag+ [Uesaka 1978, Kaji 1981, Komae 1982]; Mercuric acetate [Whitaker 1984]; Sodium tetrathionate [Whitaker 1984]; Ag+ (inhibited by AgNO3) [Tagawa 1988]; L-arabinose (competitive inhibitor) [Tagawa 1988]; mercurous acetate [Tagawa 1988]; Cu2+ (34.37% residual activity at 1 mM) [Alias 2011]; DMSO (87.55% residual activity at 5% (v/v)) [Alias 2011]; Fe2+ (34.37% residual activity at 1 mM) [Alias 2011]; the enzyme activity is relatively unaffected by EDTA [Alias 2011]; Urea (84.86% residual activity at 1 M) [Alias 2011]
KM in Aspergillus niger: 0.52 mM for p-nitrophenyl-alpha-L-arabinofuranoside (alpha-L-arabinofuranosidase B) [Van der Veen 1991]; 0.68 mM for p-nitrophenyl-alpha-L-arabinofuranoside (alpha-L-arabinofuranosidase A) [Van der Veen 1991]; 0.017 mM for L-arabinan [Whitaker 1984]; 2 mM for (1-5)-L-arabinan [Whitaker 1984]; 4.7 mM for phenyl alpha-L-arabinofuranoside [Whitaker 1984]; 0.26 mM for beet arabinan [Lee 1987]; 4.9 mM for p-nitrophenyl-alpha-L-arabinofuranoside [Lee 1987, Hespell 1992]; 5 mM for p-nitrophenyl-alpha-L-arabinofuranoside [Tagawa 1988]; 5 mM for phenyl-alpha-L-arabinofuranoside [Tagawa 1988]; 0.48 mM for p-nitrophenyl-alpha-L-arabinofuranoside [Fernandez-Espinar 1994]; 0.6 mM for p-nitrophenyl-alpha-L-arabinofuranoside [Fernandez-Espinar 1994]; 4.1 mM for p-nitrophenyl-alpha-L-arabinofuranoside [Fernandez-Espinar 1994]; 0.48 mM for p-nitrophenyl-alpha-L-arabinofuranoside (strain B) [De Ioannes 2000]; 0.93 mM for 4-nitrophenyl alpha-L-arabinofuranoside (in 50 mM acetate buffer, pH 5.0, at 50°C) [Alias 2011]
Specific activity in Aspergillus niger: 396.6 µmol/min/mg [Kaji 1970]; 388.6 µmol/min/mg [Tagawa 1988]; 390 µmol/min/mg [Tagawa 1988]; 366.6 µmol/min/mg [Tajana 1992]; 126.7 µmol/min/mg [Kaneko 1993]
Expression in Aspergillus niger: up-regulated (gene abfA is expressed as an active enzyme at 28°C when cultured in BMMY medium (pH 6.0) and induced with 2% (v/v) methanol every 24 h. Maximum activity is observed 5 days after induction) [Alias 2011]
Localisation in Aspergillus niger: extracellular [Van der Veen 1991, Greve 1984, Lee 1987, Bezalel 1993, Kaneko 1993, Schyns 1994, Fernandez-Espinar 1994, Schwarz 1995, Scott 1997, Le Clinche 1997, De Ioannes 2000, Christakopoulos 2000]; soluble [Kaji 1970]; intracellular [Kaneko 1993, Luonteri 1995, Yanai 2000]
Source tissue in Aspergillus niger: culture medium [Kaji 1970]
Post-translational modification in Aspergillus niger: glycoprotein (the enzyme is N-linked glycosylated) [Alias 2011]
Subunits in Aspergillus niger: monomer [Lee 1987, Kimura 1995, De Ioannes 2000]; monomer (1 * 53000) [Hespell 1992]; monomer (1 * 33000, strain 3M43, SDS-PAGE) [Scott 1997]; x * 65334, calculated from amino acid sequence [Alias 2011]; x * 66000, the purified recombinant abfA before and after treatment with PNGase F migrated by SDS-PAGE has relative molecular masses of about 83000 and 66000 Da, respectively [Alias 2011]; x * 83000, the purified recombinant abfA before and after treatment with PNGase F migrated by SDS-PAGE has relative molecular masses of about 83000 and 66000 Da, respectively [Alias 2011]
Molecular weight in Aspergillus niger: 67000 Da (alpha-L-arabinofuranosidase B) [Van der Veen 1991]; 83000 Da (alpha-L-arabinofuranosidase A) [Van der Veen 1991]; 53000 Da (gel filtration) [Kaji 1970, Tagawa 1988]; 53000 Da [Whitaker 1984, Lee 1987, Hespell 1992, Luonteri 1995, De Ioannes 2000, Christakopoulos 2000]; 60000 Da [Tajana 1992, Fernandez-Espinar 1994, Luonteri 1995, De Ioannes 2000, Yanai 2000]; 67000 Da (SDS-PAGE) [Kaneko 1993]; 53000 Da (strain KI) [Fernandez-Espinar 1994]; 128000 Da [Fernandez-Espinar 1994, Luonteri 1995]; 32000 Da [Luonteri 1995]; 67000 Da [Luonteri 1995]; 83000 Da (strain N400) [Luonteri 1995]; 32000 Da (strain 3M43, laser desorption spectrometry, gel filtration) [Scott 1997]; 33000 Da (1 * 33000, strain 3M43, SDS-PAGE) [Scott 1997]; 65334 Da (x * 65334, calculated from amino acid sequence) [Alias 2011]; 66000 Da (x * 66000, the purified recombinant abfA before and after treatment with PNGase F migrated by SDS-PAGE has relative molecular masses of about 83000 and 66000 Da, respectively) [Alias 2011]; 83000 Da (x * 83000, the purified recombinant abfA before and after treatment with PNGase F migrated by SDS-PAGE has relative molecular masses of about 83000 and 66000 Da, respectively) [Alias 2011]
pH optimum in Aspergillus niger: 3.4 (isoenzyme A) [Van der Veen 1991]; 3.8 (isoenzyme B) [Van der Veen 1991]; 5 (commercial enzyme preparation) [Van der Veen 1991]; 3.8-4 (towards phenyl alpha-L-arabinofuranoside or beet arabinan) [Kaji 1970, Fernandez-Espinar 1994]; 4 [Waibel 1980, Hespell 1992, Kaneko 1993, Fernandez-Espinar 1994, De Ioannes 2000, Alias 2011]; 3.8-4 [Whitaker 1984, Lee 1987, Hespell 1992, Luonteri 1995]; 3.8 [Tagawa 1988, Luonteri 1995]; 6-6.5 [Hespell 1992, Fernandez-Espinar 1994]; 3.7 [Fernandez-Espinar 1994, De Ioannes 2000]; 4.1 [Fernandez-Espinar 1994]; 4.5-5.5 [Fernandez-Espinar 1994]; 5 [Kimura 1995, Schwarz 1995, Luonteri 1995, Le Clinche 1997, Tsujibo 2002]; 3.4 [Luonteri 1995]; 3.9 [Luonteri 1995]; 3.7 (strain B) [Debeche 2000]
pH range in Aspergillus niger: 2.5-8 [Van der Veen 1991, Kaneko 1993, Luonteri 1995]; 2-5.5 [Tagawa 1988]
Temperature optimum in Aspergillus niger: 46 °C (isoenzyme A) [Van der Veen 1991]; 50 °C (commercial enzyme preparation) [Van der Veen 1991]; 56 °C (isoenzyme B) [Van der Veen 1991]; 55 °C [Hespell 1992, Fernandez-Espinar 1994, Matsuo 2000]; 60 °C [Kaneko 1993, Manin 1994, Fernandez-Espinar 1994, Kaneko 1994, Kimura 1995, Le Clinche 1997, De Ioannes 2000, Christakopoulos 2000, Tsujibo 2002]; 50 °C [Schyns 1994, Fernandez-Espinar 1994, Kimura 1995, Le Clinche 1997, De Ioannes 2000, Yanai 2000, Matsuo 2000]; 50 °C (in 50 mM acetate buffer (pH 5.0)) [Alias 2011]
Temperature range in Aspergillus niger: 25-75 °C [Van der Veen 1991]; 20-60 °C [Kaneko 1993]
pH stability in Aspergillus niger: 7 [Whitaker 1984]; 2.5-8.5 (considerable stability) [Tagawa 1988]; 7 (extremely stable at) [Tagawa 1988]; 4-7 [Kaneko 1993]; 3-6 (the enzyme is stable from pH 3.0 to 6.0 with a gradual loss of activity at higher and lower pH values. The enzyme is slowly inactivated at pH levels above 7.0) [Alias 2011]
Thermal stability in Aspergillus niger: 50-60 °C (enzyme is stable for 10 min at 50°C from pH 3-pH 8, at 60°C stable at pH 4 for 10 min, less stable at pH 5.5 and stable again at pH 7) [Whitaker 1984]; 30 °C (stable up to) [Kaneko 1993]; 40-50 °C (the enzyme exhibits stability at temperatures up to 50°C, retaining 90% of its activity after pre-incubation at 40°C for 30 min. Higher temperatures result in a complete decrease in the enzyme activity) [Alias 2011]
Stability in Aspergillus niger: completely denatured in 6 M urea [Tagawa 1988]
Storage in Aspergillus niger: 5°C, if aseptically stored no significant loss of activity over a 3-months period [Tagawa 1988]
Cloning in Aspergillus niger: gene, encoding AF, heterologously cloned in Escherichia coli [Manin 1994]; ABF2 gene cloned and expressed in Saccharomyces cerevisiae [De Ioannes 2000]; expressed in Pichia pastoris X-33 cells [Alias 2011]
Application in Aspergillus niger: analysis (commercially available enzyme, potential for use in the structural analysis of complex carbohydrates) [Lerouge 1993]; agriculture (processing of agricultural products like fruit, vegetables and cereals) [Van der Veen 1991]; medicine (enzyme has been shown to be of interest in connection with a new concept of cancer chemotherapy) [Waibel 1980]; nutrition (food industry, preparation of wines and fruit juices) [Whitaker 1984]; paper production [Bezalel 1993, Luonteri 1995, De Ioannes 2000]; paper production (enzyme becomes very important in the effective use of hemicellulose) [Kaneko 1993, Kaneko 1994]; nutrition [Kimura 1995, Yanai 2000]; analysis [Schwarz 1995]; agriculture (enzymes capable of acting on arabinoglucuronoxylan have been reported to improve the digestibility of animal feed) [Luonteri 1995]; nutrition (quality of fruit juices can be improved by enzymes hydrolyzing haze-forming arabinans and arabinogalactans) [Luonteri 1995]; agriculture [Christakopoulos 2000]; biofuel production (a tailored enzymatic cocktail of alpha-glucuronidase (Agu115) from Schizophyllum commune with alpha-L-arabinofuranosidase (AbfA), xylanase (Xyn10C) and beta-xylosidase (XynB) achieves efficient hydrolysis of softwood xylans, which is instrumental for material- and cost-efficient processes for the generation of biofuels from lignocellulose-based streams. Cooperative enzymatic activities have important significance for enhancing the release of fermentable sugars and therefore generate an attractive sugar platform from lignocellulosic biomass to produce products such as bioethanol by fermentation, and for the production of hemicellulosic polymers and oligosaccharides with tailored molecular structures for material applications) [Lynch 2016]
Names used in Aspergillus niger: AbfA [Alias 2011, Lynch 2016]; alpha-L-arabinofuranosidase [Alias 2011]; alpha-L-arabinofuranoside arabinofuranohydrolase [Alias 2011]

Protein in Geobacillus stearothermophilus: L1 [Bezalel 1993]; L1; T-6 [Gilead 1995]; studied in [Schwarz 1995, Debeche 2000, Lee 2001, Beylot 2001a, Kim 2004]; T-6 [Yanai 2000]; T-6; mutant E175A [Shallom 2002a]; abfA (Q9XBQ3) [Hövel 2003a, Hövel 2003b]; abfA (Q9XBQ3) (gene abfA) [Shallom 2002b]
Reaction and mechanism in Geobacillus stearothermophilus: 1,5-alpha-L-arabinofuranohexaose + 5 H2O = 6 alpha-L-arabinofuranose (catalytic mechanism, 2 stable states in the double displacement mechanism with formation of a transient covalent arabinofuranosyl-enzyme intermediate, structure of enzyme-substrate complex, substrate binding and specificity) [Hövel 2003a]; 1,5-alpha-L-arabinofuranohexaose + 5 H2O = 6 alpha-L-arabinofuranose (catalytic mechanism, Glu175 is the acid-base residue, Glu294 functions as the catalytic nucleophile) [Shallom 2002b]
Natural substrates and products in Geobacillus stearothermophilus: softwood Kraft pulp + H2O -> lignin + ? [Bezalel 1993]; beet arabinan + H2O -> L-arabinose + ? [Gilead 1995, Beylot 2001a]; oat spelt xylan + H2O -> L-arabinose + ? [Gilead 1995, Schwarz 1995, Debeche 2000]; beet arabinan + H2O => L-arabinose + ? [Yanai 2000, Lee 2001]; key enzyme in the complete degradation of the plant cell wall, enzyme is a hemicellulose, probable mechanistic pathway [Shallom 2002b]; arabinoxylan + H2O -> L-arabinose + D-xylose [Kim 2004]; p-nitrophenyl-alpha-L-arabinofuranoside + H2O -> p-nitrophenol + alpha-L-arabinofuranose [Kim 2004]
Substrates and products in Geobacillus stearothermophilus: L-arabinogalactan + H2O -> L-arabinose + ? (low activity on the substrate) [Bezalel 1993]; L-arabinoxylan + H2O => L-arabinose + ? (low activity on the substrate) [Bezalel 1993]; p-nitrophenyl-alpha-L-arabinofuranoside + H2O -> p-nitrophenol + L-arabinose [Bezalel 1993, Schwarz 1995, Debeche 2000, Yanai 2000, Lee 2001, Beylot 2001a, Shallom 2002a]; phenyl alpha-L-arabinofuranoside + H2O => L-arabinose + phenol [Bezalel 1993, Gilead 1995, Schwarz 1995, Debeche 2000, Yanai 2000, Lee 2001, Beylot 2001a, Shallom 2002a]; carboxymethyl cellulose + H2O -> ? [Gilead 1995]; L-arabinan + H2O -> (1,5-alpha-L-arabinose)25 + ? [Gilead 1995, Yanai 2000, Lee 2001]; no activity detected with beta-L-arabinopyranoside, beta-D-cellobiose, alpha-L-fucopyranoside, beta-L-fucopyranoside, alpha-L-rhamnopyranoside, alpha-L-arabinopyranoside, beta-D-galactopyranoside, beta-D-glucopyranoside, alpha-D-mannopyranoside, beta-D-xylopyranoside and arabinogalactan [Gilead 1995]; L-arabinogalactan + H2O -> L-arabinose + ? [Schwarz 1995, Yanai 2000, Lee 2001]; L-arabinoxylan + H2O => L-arabinose + ? [Schwarz 1995, Debeche 2000, Yanai 2000, Lee 2001, Beylot 2001a]; 2,5-dinitrophenyl beta-D-xylopyranoside + H2O -> 2,5-dinitrophenol + beta-D-xylopyranose [Shallom 2002a]; 2-nitrophenyl beta-D-xylopyranoside + H2O -> 2-nitrophenol + beta-D-xylopyranose [Shallom 2002a]; 3,4-dinitrophenyl beta-D-xylopyranoside + H2O -> 3,4-dinitrophenol + beta-D-xylopyranose [Shallom 2002a]; 2',4',6'-trichlorophenyl alpha-L-arabinofuranoside + H2O <=> 2,4,6-trichlorophenol + alpha-L-arabinofuranose [Shallom 2002b]; 2',4',6'-trichlorophenyl alpha-L-arabinofuranoside + H2O -> 2',4',6'-trichlorophenol + alpha-L-arabinofuranose [Shallom 2002b]; 2',5'-dinitrophenyl alpha-L-arabinofuranoside + H2O <=> 2,5-dinitrophenol + alpha-L-arabinofuranose [Shallom 2002b]; 2,5-dinitrophenyl-alpha-L-arabinofuranoside + H2O -> 2,5-dinitrophenol + L-arabinofuranose [Shallom 2002b]; 3',4''-dinitrophenyl alpha-L-arabinofuranoside + H2O -> 3',4''-dinitrophenol + alpha-L-arabinofuranose [Shallom 2002b]; 3',4'-dinitrophenyl alpha-L-arabinofuranoside + H2O <=> 3',4'-dinitrophenol + alpha-L-arabinofuranose [Shallom 2002b]; 3-nitrophenyl-alpha-L-arabinofuranoside + H2O <=> 3-nitrophenol + alpha-L-arabinofuranose [Shallom 2002b]; 4-nitrophenyl alpha-L-arabinofuranoside + H2O <=> 4-nitrophenol + alpha-L-arabinofuranose [Shallom 2002b]; m-nitrophenyl-alpha-L-arabinofuranoside + H2O -> m-nitrophenol + L-arabinofuranose [Shallom 2002b]
Substrates and products in Geobacillus stearothermophilus: stereochemistry of the reversible hydrolytic reaction, enzyme performs glycosyl transfer to low molecular weight alcohols [Shallom 2002b]
Metals and ions in Geobacillus stearothermophilus: Ca2+ (weak stimulation of the enzyme activity) [Gilead 1995]; Mg2+ (small stimulating effect) [Gilead 1995]; Mn2+ (small stimulating effect) [Gilead 1995]; Ca2+ [Yanai 2000]; Sodium azide (activates the wild-type enzyme over 40fold) [Shallom 2002b]
Activators (+) in Geobacillus stearothermophilus: beta-xylosidase [Kim 2004]; endoxylanase [Kim 2004]
Inhibitors (-) in Geobacillus stearothermophilus: Fe2+ (1 mM FeSO4 inhibits the activity by 25%) [Gilead 1995]; Hg2+ (1 mM HgCl2 inhibits the activity by 98%) [Gilead 1995, Debeche 2000]; Hg2+ [Schwarz 1995, Yanai 2000]; 3',4'-dinitrophenyl alpha-L-arabinofuranoside (uncompetitive substrate inhibition occurs at high concentrations) [Shallom 2002b]; 3-nitrophenyl-alpha-L-arabinofuranoside (uncompetitive substrate inhibition occurs at high concentrations) [Shallom 2002b]
Ki in Geobacillus stearothermophilus: 10 mM for 3-nitrophenyl-alpha-L-arabinofuranoside (pH 6.0, 40°C, wild-type enzyme) [Shallom 2002b]; 12 mM for 3',4'-dinitrophenyl alpha-L-arabinofuranoside (pH 6.0, 40°C, wild-type enzyme) [Shallom 2002b]
KM in Geobacillus stearothermophilus: 0.22 mM for p-nitrophenyl-alpha-L-arabinofuranoside [Bezalel 1993]; 0.42 mM for p-nitrophenyl-alpha-L-arabinofuranoside [Gilead 1995]; 0.1 mM for 2,5-dinitrophenyl beta-D-xylopyranoside (mutant E175A) [Shallom 2002a]; 0.9 mM for 3,4-dinitrophenyl beta-D-xylopyranoside (mutant E175A) [Shallom 2002a]; 4.4 mM for 3,4-dinitrophenyl beta-D-xylopyranoside (wild-type Abfa T-6) [Shallom 2002a]; 5.3 mM for 2-nitrophenyl beta-D-xylopyranoside (mutant E175A) [Shallom 2002a]; 8 mM for 2,5-dinitrophenyl beta-D-xylopyranoside (wild-type Abfa T-6) [Shallom 2002a]; 15.3 mM for 2-nitrophenyl beta-D-xylopyranoside (wild-type Abfa T-6) [Shallom 2002a]; detailed kinetic study, overview [Shallom 2002b]; 0.003 mM for 2',5'-dinitrophenyl alpha-L-arabinofuranoside (pH 6.0, 40°C, mutant E175A) [Shallom 2002b]; 0.01 mM for 2',4',6'-trichlorophenyl alpha-L-arabinofuranoside (pH 6.0, 40°C, mutant E175A) [Shallom 2002b]; 0.01 mM for 2',4',6'-trichlorophenyl alpha-L-arabinofuranoside (pH 6.0, 40°C, wild-type enzyme) [Shallom 2002b]; 0.04 mM for 2',4',6'-trichlorophenyl alpha-L-arabinofuranoside (pH 6.0, 40°C, mutant E175A) [Shallom 2002b]; 0.14 mM for 4-nitrophenyl-alpha-L-arabinofuranoside (pH 6.0, 40°C, mutant E175A) [Shallom 2002b]; 0.35 mM for 2',5'-dinitrophenyl alpha-L-arabinofuranoside (pH 6.0, 40°C, wild-type enzyme) [Shallom 2002b]; 0.53 mM for 2',4',6'-trichlorophenyl alpha-L-arabinofuranoside (pH 6.0, 40°C, wild-type enzyme) [Shallom 2002b]; 0.6 mM for 3-nitrophenyl-alpha-L-arabinofuranoside (pH 6.0, 40°C, mutant E175A) [Shallom 2002b]; 0.65 mM for 4-nitrophenyl-alpha-L-arabinofuranoside (pH 6.0, 40°C, wild-type enzyme) [Shallom 2002b]; 1.7 mM for 3-nitrophenyl-alpha-L-arabinofuranoside (pH 6.0, 40°C, wild-type enzyme) [Shallom 2002b]
kcat in Geobacillus stearothermophilus: kcat with mutant 294A [Shallom 2002b]; 0.0041 s-1 for 3-nitrophenyl-alpha-L-arabinofuranoside (pH 6.0, 40°C, mutant E175A) [Shallom 2002b]; 0.08 s-1 for 4-nitrophenyl-alpha-L-arabinofuranoside (pH 6.0, 40°C, mutant E175A) [Shallom 2002b]; 0.24 s-1 for 2',4',6'-trichlorophenyl alpha-L-arabinofuranoside (pH 6.0, 40°C, mutant E175A) [Shallom 2002b]; 0.66 s-1 for 3',4'-dinitrophenyl alpha-L-arabinofuranoside (pH 6.0, 40°C, mutant E175A) [Shallom 2002b]; 0.72 s-1 for 2',5'-dinitrophenyl alpha-L-arabinofuranoside (pH 6.0, 40°C, mutant E175A) [Shallom 2002b]; 65 s-1 for 2',4',6'-trichlorophenyl alpha-L-arabinofuranoside (pH 6.0, 40°C, wild-type enzyme) [Shallom 2002b]; 83 s-1 for 3-nitrophenyl-alpha-L-arabinofuranoside (pH 6.0, 40°C, wild-type enzyme) [Shallom 2002b]; 87 s-1 for 4-nitrophenyl-alpha-L-arabinofuranoside (pH 6.0, 40°C, wild-type enzyme) [Shallom 2002b]; 190 s-1 for 2',5'-dinitrophenyl alpha-L-arabinofuranoside (pH 6.0, 40°C, wild-type enzyme) [Shallom 2002b]; 340 s-1 for 3',4'-dinitrophenyl alpha-L-arabinofuranoside (pH 6.0, 40°C, wild-type enzyme) [Shallom 2002b]
Specific activity in Geobacillus stearothermophilus: 101 µmol/min/mg [Bezalel 1993]; 126 µmol/min/mg (purified enzyme) [Bezalel 1993]; 95 µmol/min/mg (extracellular enzyme activity) [Gilead 1995]; 749.1 µmol/min/mg [Gilead 1995]
Localisation in Geobacillus stearothermophilus: extracellular [Bezalel 1993, Schwarz 1995]; cytoplasm [Gilead 1995]
Variants in Geobacillus stearothermophilus: E175A (site-directed mutagenesis, altered kinetic properties) [Shallom 2002b]; E294A (site-directed mutagenesis, reduced activity and about 10fold increased Km for substrate 2',4',6'-trichlorophenyl alpha-L-arabinofuranoside compared to the wild-type enzyme) [Shallom 2002b]
Subunits in Geobacillus stearothermophilus: dimer (1 * 52500 + 1 * 57500, SDS-PAGE) [Bezalel 1993]; dimer (strain L1) [Gilead 1995]; tetramer (4 * 64000, SDS-PAGE) [Gilead 1995, Yanai 2000]; tetramer [Schwarz 1995]; hexamer [Hövel 2003a]; each subunit is composed of 2 domains: a (beta/alpha)8-barrel and a 12-stranded beta sandwich with jelly-roll topology [Hövel 2003a]; hexamer (6 * 57218, calculated from sequence) [Hövel 2003b]
Molecular weight in Geobacillus stearothermophilus: 52500 Da (1 * 52500 + 1 * 57500, SDS-PAGE) [Bezalel 1993]; 57500 Da (1 * 52500 + 1 * 57500, SDS-PAGE) [Bezalel 1993]; 108000 Da (gel filtration, Sepharose Cl 6B) [Bezalel 1993]; 110000 Da (gel filtration) [Bezalel 1993]; 114800 Da (gel filtration, Superose 12) [Bezalel 1993]; 64000 Da (4 * 64000, SDS-PAGE) [Gilead 1995, Yanai 2000]; 256000 Da [Gilead 1995]; 284000 Da (gel filtration) [Gilead 1995]; 284000 Da [Yanai 2000]; 60000 Da (SDS-PAGE) [Kim 2004]; 190000 Da (gel filtration) [Kim 2004]; 57218 Da (6 * 57218, calculated from sequence) [Hövel 2003b]; 333000 Da (gel filtration) [Hövel 2003b]
pH optimum in Geobacillus stearothermophilus: 7 [Bezalel 1993]; 5.5-6 [Gilead 1995]; 6 (assay at) [Shallom 2002b]; 6.5 [Kim 2004]
pH range in Geobacillus stearothermophilus: 4-10 [Gilead 1995]
Temperature optimum in Geobacillus stearothermophilus: 70 °C (at pH 7 and pH 8) [Bezalel 1993]; 70 °C [Gilead 1995, Schwarz 1995]; 40 °C (assay at) [Shallom 2002b]; 55 °C [Kim 2004]
Temperature range in Geobacillus stearothermophilus: 45-80 °C [Gilead 1995]; 40-70 °C [Shallom 2002b]
Thermal stability in Geobacillus stearothermophilus: 60-80 °C (at pH 7 enzyme is completely stable at 60°C for at least 80 min, retains 50% of its maximum activity after 75 min at 70°C and loses all activity after 15 min at 80°C) [Bezalel 1993]
Stability in Geobacillus stearothermophilus: about 6 h half-life of the enzyme at 60°C [Kim 2004]
Crystal structure in Geobacillus stearothermophilus: native and selenomethionine-labeled wild-type enzyme, and mutant E175A in complex with substrates arabinofuranose, Ara-alpha(1-3)-Xyl and 4-nitrophenyl-Ara, from 23% w/v PEG 3350, 0.2 M NH4F, 5% v/v 2-propanol, 0.1 M Tris-HCl, pH 8.0, complex formation by soaking of crystals at 4°C in a cryo-solution containing additionally 12% glycerol and 20 mM of the substrate compounds, X-ray diffraction structure determination and analysis at 1.2-2.1 A resolution, modeling [Hövel 2003a]; recombinant native and selenomethionine-containing enzyme are crystallized by the sitting-drop method at 20°C in two different space groups, P2(1) with unit-cell parameters a = 100.8, b = 178.1, c = 196.2 A, beta = 96.1° and R3 with unit-cell parameters a = b = 179.3, c = 100.4 A. The R3 crystals diffract X-rays to a resolution of 1.8 A [Hövel 2003b]
Cloning in Geobacillus stearothermophilus: cloning of the abfA T-6 gene, PCR, T7 polymerase expression vector pET9d, expressed in Escherichia coli BL21(DE3) [Shallom 2002a]; overexpression of wild-type and mutant enzymes in Escherichia coli BL21(DE3) [Shallom 2002b]; expressed in Escherichia coli [Kim 2004]
Purification in Geobacillus stearothermophilus: recombinant enzyme, expressed in Escherichia coli BL21(DE3) [Shallom 2002a]; method not mentioned [Kim 2004]
Application in Geobacillus stearothermophilus: paper production (extraction of lignin from wood chips, essential step in the preparation of pulp fibres) [Bezalel 1993]; agriculture (bioconversion of lignocellulose material for the improvement of animal feedstock digestibility) [Shallom 2002a]; nutrition (aromatic potential in wine, exploitation in flavor improvement and wine aromatization) [Shallom 2002a]; paper production (potential industrial use in biobleaching of paper pulp, bioconversion of lignocellulose material to fermentative products and for the improvement of animal feedstock digestibility) [Shallom 2002a]
Names used in Geobacillus stearothermophilus: alpha-L-arabinofuranosidase [Hövel 2003a, Shallom 2002b, Kim 2004]; enzyme belongs to glycosidase family 51 [Hövel 2003a]; enzyme belongs to the family 51 of glycoside hydrolases [Shallom 2002b]; Arfase [Kim 2004]; AbfA [Hövel 2003b]

References:
[Lerouge 1993] Lerouge, P.; O'Neill, M.A.; Darvill, A.G.; Albersheim, P. The purification of commercially available endo-alpha-L-arabinanases and alpha-L-arabinosidase for use in the structural analysis of pectic polysaccharides (1993), Carbohydr. Res., 243, 373-378.
[Van der Veen 1991] Van der Veen, P.; Flipphi, M.J.A.; Voragen, A.G.J.; Visser, J. Induction, purification and characterisation of arabinases produced by Aspergillus niger (1991), Arch. Microbiol., 157, 23-28.
[Kaji 1970] Kaji, A.; Tagawa, K. Purification, crystallization and amino acid composition of alpha-L-arabinofuranosidase from Aspergillus niger (1970), Biochim. Biophys. Acta, 207, 456-464.
[Kaji 1971] Kaji, A.; Yoshihara, O. Properties of purified alpha-L-arabinofuranosidase from Corticium rolfsii (1971), Biochim. Biophys. Acta, 250, 367-371.
[Uesaka 1978] Uesaka, E.; Sato, M.; Raiju, M.; Kaji, A. alpha-L-Arabinofuranosidase from Rhodotorula flava (1978), J. Bacteriol., 133, 1073-1077.
[Waibel 1980] Waibel, R.; Amado, R.; Neukom, H. Purification of an alpha-L-arabinofuranosidase from Aspergillus niger by substrate affinity chromatography (1980), J. Chromatogr., 197, 86-91.
[Kaji 1981] Kaji, A.; Sato, M.; Tsutsui, Y. An alpha-L-arabinofuranosidase produced by wild-type Streptomyces sp. No. 17-1 (1981), Agric. Biol. Chem., 45, 925-931.
[Komae 1982] Komae, K.; Kaji, A.; Sato, M. An alpha-L-arabinofuranosidase from Streptomyces purpurascens IFO 3389 (1982), Agric. Biol. Chem., 46, 1899-1905.
[Greve 1984] Greve, L.C.; Labavitch, J.M.; Hungate, R.E. alpha-L-Arabinofuranosidase from Ruminococcus albus 8: purification and possible role in hydrolysis of alfalfa cell wall (1984), Appl. Environ. Microbiol., 47, 1135-1140.
[Kaji 1984] Kaji, A.; Shimokawa, K. New exo-type arabinase from Erwinia carotovora IAM 1024 (1984), Agric. Biol. Chem., 48, 67-72.
[Whitaker 1984] Whitaker, J.R. Pectic substances, pectic enzymes and haze formation in fruit juices (1984), Enzyme Microb. Technol., 6, 341-349.
[Lee 1987] Lee, S.F.; Forsberg, C.W. Purification and characterization of an alpha-L-arabinofuranosidase from Clostridium acetobutylicum ATCC 824 (1987), Can. J. Microbiol., 33, 1011-1016.
[Tagawa 1988] Tagawa, K.; Kaji, A. alpha-L-arabinofuranosidase from Aspergillus niger (1988), Methods Enzymol., 160, 707-712.
[Hatanaka 1991] Hatanaka, H.; Imaoka, H.; Tajima, S.; Kasai, T. Purification and properties of an alpha-L-arabinofuranosidase from cotyledons of soybean seedlings (1991), Agric. Biol. Chem., 55, 2599-2605.
[Hespell 1992] Hespell, R.B.; O'Bryan, P. Purification and characterization of an alpha-L-arabinofuranosidase from Butyrivibrio fibrisolvens GS113 (1992), Appl. Environ. Microbiol., 58, 1082-1088.
[Tajana 1992] Tajana, E.; Fiechter, A.; Zimmermann, W. Purification and characterization of two alpha-L-arabinofuranosidases from Streptomyces diastaticus (1992), Appl. Environ. Microbiol., 58, 1447-1450.
[Bezalel 1993] Bezalel, L.; Shoham, Y.; Rosenberg, E. Characterization and delignification activity of a thermostable alpha-L-arabinofuranosidase from Bacillus stearothermophilus (1993), Appl. Microbiol. Biotechnol., 40, 57-62.
[Kaneko 1993] Kaneko, S.; Shimasaki, T.; Kusakabe, I. Purification and properties of intracellular alpha-L-arabinofuranosidase from Aspergillus niger 5-16 (1993), Biosci. Biotechnol. Biochem., 57, 1161-1165.
[Manin 1994] Manin, C.; Shareek, F.; Morosoli, R.; Klueppel, D. Purification and characterization of an alpha-L-arabinofuranosidase from Streptomyces lividans 66 and DNA sequence of the gene (abfA) (1994), Biochem. J., 302, 443-449.
[Schyns 1994] Schyns, P.J.Y.M.J.; de Frankrijker, J.; Zehnder, A.J.B.; Stams, A.J.M. Production, purification and characterization of an alpha-L-arabinofuranosidase from Bacteroides xylanolyticus X5-1 (1994), Appl. Microbiol. Biotechnol., 42, 548-554.
[Fernandez-Espinar 1994] Fernandez-Espinar, M.T.; Pena, J.L.; Pinaga, F.; Valles, S. alpha-L-arabinofuranosidase production by Aspergillus nidulans (1994), FEMS Microbiol. Lett., 115, 107-112.
[Kaneko 1994] Kaneko, S.; Sano, M.; Kusakabe, I. Purification and some properties of alpha-L-arabinofuranosidase from Bacillus subtilis 3-6 (1994), Appl. Environ. Microbiol., 60, 3425-3428.
[Gilead 1995] Gilead, S.; Shoham, Y. Purification and characterization of alpha-L-arabinofuranosidase from Bacillus stearothermophilus T-6 (1995), Appl. Environ. Microbiol., 61, 170-174.
[Kimura 1995] Kimura, I.; Sasahara, H.; Tajima, S. Purification and characterization of two xylanases and an arabinofuranosidase from Aspergillus sojae (1995), J. Ferment. Bioeng., 80, 334-339.
[Schwarz 1995] Schwarz, W.H.; Bronnenmeier, K.; Krause, B.; Lottspeich, F.; Staudenbauer, W.L. Debranching of arabinoxylan: Properties of the thermoactive recombinant alpha-L-arabinofuranosidase from Clostridium stercoarium (ArfB) (1995), Appl. Microbiol. Biotechnol., 43, 856-860.
[Luonteri 1995] Luonteri, E.; Siika-aho, M.; Tenkanen, M.; Viikari, L. Purification and characterization of three alpha-arabinosidases from Aspergillus terreus (1995), J. Biotechnol., 38, 279-291.
[Scott 1997] Scott, M.; Connerton, I.F.; Harris, G.W.; Gravesen, T.N.; Madrid, S.M.; Mikkelsen, J.D. Crystallization and preliminary X-ray analysis of arabinofuranosidase C from Aspergillus niger strain 3M43 (1997), Acta Crystallogr. Sect. D, 53, 222-223.
[Le Clinche 1997] Le Clinche, F.; Pinaga, F.; Ramon, D.; Valles, S. alpha-L-arabinofuranosidases from Aspergillus terreus with potential application in enology: Induction, purification, and characterization (1997), J. Agric. Food Chem., 45, 2379-2383.
[Luonteri 1999] Luonteri, E.; Kroon, P.A.; Tenkanen, M.; Teleman, A.; Williamson, G. Activity of an Aspergillus terreus alpha-arabinofuranosidase on phenolic-substituted oligosaccharides (1999), J. Biotechnol., 67, 41-48.
[Debeche 2000] Debeche, T.; Cummings, N.; Connerton, I.; Debeire, P.; O'Donohue, M.J. Genetic and biochemical characterization of a highly thermostable alpha-L-arabinofuranosidase from Thermobacillus xylanilyticus (2000), Appl. Environ. Microbiol., 66, 1734-1736.
[De Ioannes 2000] De Ioannes, P.; Peirano, A.; Steiner, J.; Eyzaguirre, J. An alpha-L-arabinofuranosidase from Penicillium purpurogenum: Production, purification and properties (2000), J. Biotechnol., 76, 253-258.
[Christakopoulos 2000] Christakopoulos, P.; Katapodis, P.; Hatzinikolaou, D.G.; Kekos, D.; Macris, B.J. Purification and characterization of an extracellular alpha-L-arabinofuranosidase from Fusarium oxysporum (2000), Appl. Biochem. Biotechnol., 87, 127-133.
[Yanai 2000] Yanai, T.; Sato, M. Purification and characterization of a novel alpha-L-arabinofuranosidase from Pichia capsulata X91 (2000), Biosci. Biotechnol. Biochem., 64, 1181-1188.
[Matsuo 2000] Matsuo, N.; Kaneko, S.; Kuno, A.; Kobayashi, H.; Kusakabe, I. Purification, characterization and gene cloning of two alpha-L-arabinofuranosidases from Streptomyces chartreusis GS901 (2000), Biochem. J., 346, 9-15.
[Lee 2001] Lee, R.C.; Burton, R.A.; Hrmova, M.; Fincher, G.B. Barley arabinoxylan arabinofuranohydrolases: Purification, characterization and determination of primary structures from cDNA clones (2001), Biochem. J., 356, 181-189.
[Beylot 2001a] Beylot, M.H.; Emani, K.; McKie, V.A.; Gilbert, H.J.; Pell, G. Pseudomonas cellulosa expresses a single membrane-bound glycoside hydrolase family 51 arabinofuranosidase (2001), Biochem. J., 385, 599-605.
[Tsujibo 2002] Tsujibo, H.; Takada, C.; Wakamatsu, Y.; Kosaka, M.; Tsuji, A.; Miyamoto, K.; Inamori, Y. Cloning and expression of an alpha-L-arabinofuranosidase gene (stxIV) from Streptomyces thermoviolaceus OPC-520 (2002), Biosci. Biotechnol. Biochem., 66, 434-438.
[Shallom 2002a] Shallom, D.; Belakhov, V.; Solomon, D.; Gilead-Gropper, S.; Baasov, T.; Shoham, G.; Shoham, Y. The identification of the acid-base catalyst of alpha-arabinofuranosidase from Geobacillus stearothermophilus T-6, a family 51 glycoside hydrolase (2002), FEBS Lett., 514, 163-167.
[Hövel 2003a] Hövel, K.; Shallom, D.; Niefind, K.; Belakhov, V.; Shoham, G.; Baasov, T.; Shoham, Y.; Schomburg, D. Crystal structure and snapshots alaong the reaction pathway of a family 51 alpha-L-arabinofuranosidase (2003), EMBO J., 22, 4922-4932.
[Shallom 2002b] Shallom, D.; Belakhov, V.; Solomon, D.; Shoham, G.; Baasov, T.; Shoham, Y. Detailed kinetic analysis and identification of the nucleophile in alpha-L-arabinofuranosidase from Geobacillus stearothermophilus T-6, a family 51 glycoside hydrolase (2002), J. Biol. Chem., 277, 43667-43673.
[Kim 2004] Kim, K.; Kim, K.; Choi, Y. Characterization of the arfA gene from Bacillus stearothermophilus No. 236 and its protein product, alpha-L-arabinofuranosidase (2004), J. Microbiol. Biotechnol., 14, 474-482.
[Alias 2011] Alias, N.; Mahadi, N.; Murad, A.; Bakar, F.; Rabu, A.; Illias, R. Expression optimisation of recombinant alpha-L-arabinofuranosidase from Aspergillus niger ATCC 120120 in Pichia pastoris and its biochemical characterization (2011), Afr. J. Biotechnol., 10, 6700-6710.
[Hövel 2003b] Hövel, K.; Shallom, D.; Niefind, K.; Baasov, T.; Shoham, G.; Shoham, Y.; Schomburg, D. Crystallization and preliminary X-ray analysis of a family 51 glycoside hydrolase, the alpha-L-arabinofuranosidase from Geobacillus stearothermophilus T-6 (2003), Acta Crystallogr. Sect. D, 59, 913-915.
[Lynch 2016] Lynch, S.; Eckert, C.; Yu, J.; Gill, R.; Maness, P.C. Overcoming substrate limitations for improved production of ethylene in E. coli (2016), Biotechnol. Biofuels, 9, 3.